# Calcium-dependent Chloride Channel (Ca-ClC)
Organism: Homo sapiens
Source: TCDB, family

Members (19):
1. ANO1, ANO10, ANO2, ANO3, ANO4, ANO5, ANO6, ANO7, ANO8, ANO9, TMC1, TMC4, TMC5, TMC6, TMC8, TMEM30A, TMEM63A, TMEM63B, TMEM63C